SynGO synapse annotation of Anp32e
GO-CAM causal activity model. Organism: Mus musculus.
Rationale: Figure 8h: Electron microscopy of mouse cerebellum with DAB-labeling for ANP32E (aka. Cpd1) showed localization to presynaptic vesicle membranes, postsynaptic densities and vacuoles resembling postsynaptic endosomes.. Experimental description: M&M: "Electron microscopy Adult male mice were subjected to intracardiac perfusion with saline, followed by 4% paraformaldehyde in 0.1 m cacodylate. Adult male animals were anaesthetized. Brains were extracted, and 40-um-thick vibratome sections were obtained and stained for Anp32e/Cpd1, PP2A or control with a peroxidase-coupled secondary antibody, followed by a DAB-labelling reaction as indicated in the immunohistochemistry section." antibody: "Two polyclonal antibodies recognizing murine Anp32e/Cpd1, Cpd1a and Cpd1b were generated. Cpd1a was raised against a synthetic peptide including amino acids 87-101 (CPNLTYLNLSGNKIK) and Cpd1b recognizing amino acids 23-35 (VLDNCLCVNGEIE)." BLAST against mouse proteome confirmed that both peptides match gene ANP32E.

Annotated activities:
1. activity of Anp32e [electron microscopy, immunodetection assay: PMID 16420440]
   occurs in: synaptic vesicle membrane (part of glutamatergic synapse (part of cerebellum)) [PMID 16420440]

Gene products: Anp32e